Reaction: NADH (MNXM10) + H(+) (MNXM1) + keto-L-tagatose (MNXM7487) = galactitol (MNXM1233) + NAD(+) (MNXM8)
Mass and charge balanced.
Compounds:
- NADH (MNXM10; chebi:57945), C21H27N7O14P2, charge -2, SMILES NC(=O)C1=CN([C@@H]2O[C@H](COP(=O)([O-])OP(=O)([O-])OC[C@H]3O[C@@H](N4C=NC5=C4N=CN=C5N)[C@H](O)[C@@H]3O)[C@@H](O)[C@H]2O)C=CC1
- H(+) (MNXM1; mnx:PROTON), H, charge 1, SMILES [H+]
- keto-L-tagatose (MNXM7487; chebi:134275), C6H12O6, charge 0, SMILES O=C(CO)[C@H](O)[C@H](O)[C@@H](O)CO
- galactitol (MNXM1233; chebi:16813), C6H14O6, charge 0, SMILES OC[C@@H](O)[C@H](O)[C@H](O)[C@@H](O)CO
- NAD(+) (MNXM8; chebi:57540), C21H26N7O14P2, charge -1, SMILES NC(=O)C1=CC=C[N+]([C@@H]2O[C@H](COP(=O)([O-])OP(=O)([O-])OC[C@H]3O[C@@H](N4C=NC5=C4N=CN=C5N)[C@H](O)[C@@H]3O)[C@@H](O)[C@H]2O)=C1

The same reaction in each source database:
- KEGG: Galactitol + NAD+ <=> L-Tagatose + NADH + H+
- MetaCyc: galactitol + NAD+ <=> keto-L-tagatose + NADH + H+
- Rhea: galactitol + NAD(+) = keto-L-tagatose + NADH + H(+)
- ModelSEED: NAD + Dulcose = NADH + H+ + keto-L-tagatose

Names: galactitol:NAD+ 2-oxidoreductase (L-tagatose-forming); galactitol 2-dehydrogenase (L-tagatose-forming)
EC numbers: 1.1.1.406 (galactitol 2-dehydrogenase (L-tagatose-forming))
Source identifiers: KEGG R11637, MetaCyc RXN-18467, Rhea 51688, ModelSEED rxn47298
MetaNetX MNXR169728
